# PCGF1 (polycomb group ring finger 1)

Organism: Homo sapiens
Source: PhosphoSitePlus regulatory sites

Modified sites with a known effect (2):
- Y109 phosphorylation: RVMQDIVyKLVPGLQ | process: transcription, inhibited | PMID 15620699
- S195 phosphorylation: QNKYVRCsVRAEVRH | domain RAWUL | process: transcription, inhibited | PMID 15620699

Protein type: EC 6.3.2.-; Ubiquitin conjugating system
UniProt: Q9BSM1
